Caption: Possible fates of excitation energy once a photon of light is absorbed by a molecule of chlorophyll resulting in conversion from the ground state (Chl) to the singlet excited state (1Chl*). When light is not saturating for photosynthesis, the majority of chlorophyll molecules pass their excitation energy to neighboring chlorophyll molecules via resonance transfer (resulting in return of the first chlorophyll molecule to its ground state). This process can be repeated until the energy reaches a reaction center chlorophyll molecule that undergoes charge separation, resulting in an electron entering the photosynthetic electron transport chain (photochemical route denoted in green, returning the reaction center chlorophyll molecule to its ground state). As light levels become increasingly excessive, excess excitation energy is increasingly dissipated preemptively as thermal energy via a regulated pathway (non-photochemical route denoted in red that also returns the excited chlorophyll molecule to its ground state; see text for regulation of the xanthophyll cycle and engagement of zeaxanthin in energy dissipation). When the combined levels of photochemical and regulated non-photochemical routes are insufficient to swiftly de-excite all excited singlet chlorophyll, conversion to triplet excited chlorophyll (3Chl*) takes place, which represents a temporary build-up of excess excitation energy (purple route). In the presence of molecular oxygen, triplet excited chlorophyll returns to its ground state by transfer of excitation energy to oxygen, resulting in the formation of singlet excited oxygen (not shown). A small percentage of the chlorophyll molecules return to ground state directly from the singlet excited state (wavy line), emitting fluorescence (F). Although only representing a very small fraction of the excitation energy, and thus not a major route for deexcitation, fluorescence emission provides valuable quantitative information about the other fates (particularly the regulated non-photochemical and photochemical routes).
Paper: Zeaxanthin, a Molecule for Photoprotection in Many Different Environments. Barbara Demmig-Adams, et al. Molecules. 2020 Dec;25(24):5825. PMC7764489, F6
Pathway figure: Possible fates of excitation energy once a photon of light is absorbed by a molecule of chlorophyll resulting in conversion from the ground state (Chl) to the singlet excited state (1Chl*)
